Pathway figure: Image depicts the proline cycle’s influence on tumor growth and cellular respiration
Paper: Ubiquitination and deubiquitination as critical modulators of NSCLC tumorigenesis and drug resistance. Prasanna Srinivasan Ramalingam, et al. Discov Oncol. 2026 Dec;17(NA). PMC12936326, F3

Caption: The image depicts the proline cycle’s influence on tumor growth and cellular respiration. It shows interactions between proline, PYCR3 (pyrroline-5-carboxylate reductase), USP9x, and P5C (Δ1-pyrroline-5-carboxylate), how linking the pentose phosphate pathway (PPP) to enhance tumor growth through metabolic pathways
